PIERCE1: pathway-derived functional interactions
Reactome functional interaction network. Organism: Homo sapiens.

- PIERCE1 is acted on by [expression control] CTCF.